Organism: Arabidopsis thaliana

Ligands in cell-cell communication lists:
- EP1: listed by PlantPhoneDB; from BIOGRID; from interactome2.0
- LP1: listed by PlantPhoneDB; from STRING; from BIOGRID

Receptor: CAM1
Protein name: Calmodulin-1